Compound: 5-Ureido-4-imidazole carboxylate
KEGG compound C05515
Also called: 4-Ureido-5-imidazolecarboxylic acid

[Properties]
- Formula: C5H6N4O3
- Exact mass: 170.0440
- Mol weight: 170.13

[Reactions]
- Xanthine + H2O <=> 5-Ureido-4-imidazole carboxylate (R02141, EC 3.5.2.-)
- 5-Ureido-4-imidazole carboxylate + H2O <=> 5-Amino-4-imidazole carboxylate + Ammonia + CO2 (R04857, EC 3.5.3.-)

[Pathways]
- Purine metabolism (map00230)
- Metabolic pathways (map01100)

[Cross-references]
- PubChem: 7861
- ChEBI: 27580
- J-GLOBAL: J805.606D
